DDT degradation in Staphylococcus aureus
Subsystem of Staphylococcus aureus N315 (BioModels MODEL2007150001), a genome-scale metabolic model of Staphylococcus aureus. It holds 2 reactions.
The model assigns no subsystems; reactions are grouped by the KEGG pathway of their KEGG reaction, so a group may be only a fragment of its pathway.

reaction | equation | compartment | EC | gene rule | PMID
R05395: rxn03567 | cis-2,3-Dihydrodiol 1,1,1-Trichloro-2,2-bis(4'-chlorophenyl)ethane + NAD+ <=> 2,3-Dihydroxy 1,1,1-Trichloro-2,2-bis(4'-chlorophenyl)ethane + NADH + H+ | cytosol | 1.3.1.- | - | -
R05396: rxn03568 | cis-2,3-Dihydrodiol 1,1,1-Trichloro-2,2-bis(4'-chlorophenyl)ethane + NADP+ <=> 2,3-Dihydroxy 1,1,1-Trichloro-2,2-bis(4'-chlorophenyl)ethane + NADPH + H+ | cytosol | 1.3.1.- | - | -